neurod6a (ZFIN:ZDB-GENE-010608-1)
Organism: Danio rerio
Type: Gene Ontology causal activity model

Annotated activities:
- neurod6a acts causally upstream of or within positive regulation of neurogenesis [PMID 12044886]